Organism: Bos taurus
Assembly: Heterohexamer

Components:
- CLTA (Clathrin light chain A, UniProt P04973), 2 copies
- CLTB (Clathrin light chain B, UniProt P04975), 2 copies
- CLTC (Clathrin heavy chain 1, UniProt P49951), 3 copies

PDB structures: 3IYV, 1XI4
EMDB maps: EMD-5119
Evidence: biological system reconstruction evidence based on paralogy evidence used in manual assertion (ECO:0005546)
References: PMID 20493816, PMID 15502812, PMID 30975920, PMID 34970544, PMID 32907943

Complex: Clathrin, endocytosis-mediating complex, CLTA-CLTB mixed lattice variant
Complex Portal accession: CPX-26725
Also called: CLTA-CLTB-CLTC complex

Building block of the polyhedral coat of coated pits and vesicles, forming a polymeric mechanical scaffold on the vesicle surface. Endocytosis-mediating complex; involved in the intracellular trafficking of a wide range of cargo, clathrin-coated vesicles are major carriers of lipids and proteins between intracellular membrane-bound compartments. Clathrin is also involved in various cellular and biological processes, such as chromosomal segregation during mitosis and organelle biogenesis. While clathrin's heavy chain is well-conserved, light-chain specificity is said to be both tissue and specific-specific, and there is some suggestion that lattices formed from mixtures of clathrin with CLTA (CPX-26707) and CLTB (CPX-26709) have different assembly properties and are more efficient in membrane deformation compared to lattices with only one type of neuronal light chain.

Properties: Clathrin’s light and heavy chains interact to form a "fidget-spinner like" triskelion composed of three highly extended subunits that radiate from a central hub. The N-terminus of the heavy chain is located in the terminal domain, while the C-terminus lies at the vertex. The heavy chain's terminal domain is a seven-blade beta-propeller, connected to a linker formed of alpha-helical zig-zag. The proximal segment is largely formed of the clathrin heavy-chain repeat (CHCR) larger repeating motif of about 145 amino acids or five alpha-helical zigzags. A clathrin “leg” is about 475 angstroms long and, with the exception of a globular element at the N-terminus of the heavy chain, it is uniform in thickness. The leg's characteristic curl consists of a proximal segment, a knee, a distal segment, an ankle, a linker, and a terminal domain. Triskelions assemble into a coat in which the legs interdigitate to create a lattice of open hexagonal and pentagonal faces in a range of designs. Clathrin assemblies include mini-coats with tetrahedral symmetry, hexagonal barrels with D6 symmetry, and footballs with icosahedral symmetry.

Gene Ontology: clathrin complex (GO:0071439); clathrin coat assembly (GO:0048268); clathrin-dependent endocytosis (GO:0072583); clathrin coat disassembly (GO:0072318)